iNRG857_1313: Glycerolipid Metabolism
Organism: Escherichia coli O83:H1 str. NRG 857C
1 reaction and 3 genes.

reaction | equation | compartment | EC | gene rule | PMID
Glycerol dehydratase | Glycerol -> 3-Hydroxypropanal + H2O | cytosol | 4.2.1.30 | NRG857_10165 and NRG857_10160 and NRG857_10170 | -

Genes: NRG857_10165, NRG857_10160, NRG857_10170